Pathway figure: Design, Synthesis, Antiproliferative Evaluation, and Molecular Docking Studies of N-(3-Hydroxyindole)-Appended Beta-Carbolines/Tetrahydro-Beta-Carbolines Targeting Triple-Negative and Non-Triple-Negative Breast Cancer
Paper: Design, Synthesis, Antiproliferative Evaluation, and Molecular Docking Studies of N-(3-Hydroxyindole)-Appended β-Carbolines/Tetrahydro-β-Carbolines Targeting Triple-Negative and Non-Triple-Negative Breast Cancer. Bharvi Sharma, et al. ACS Omega. 2020 Nov 17;5(45):28907-28917. PMC7675558, S6
Possible Homo sapiens genes, matched automatically to the figure's text: PRDX2

Caption: . Mechanistic Pathway to the Reaction between 3 and 6 in the Presence of an Acid Catalyst.
